Reaction: pyruvate (CHEBI:15361) + coenzyme A(4-) (CHEBI:57287) => acetyl-CoA(4-) (CHEBI:57288) + formate (CHEBI:15740)

Catalytic residues:
- Cys419 (Cys418 in PDB 2pfl chain A, CATH 3.20.70.20): covalently attached, hydrogen bond acceptor, hydrogen bond donor, hydrogen radical acceptor, hydrogen radical donor, leaving group (radical), radical combinant
- Cys420 (Cys419 in PDB 2pfl chain A, CATH 3.20.70.20): hydrogen bond acceptor, hydrogen bond donor, hydrogen radical acceptor, hydrogen radical donor, hydrogen radical relay
- Trp334 (Trp333 in PDB 2pfl chain A, CATH 3.20.70.20): hydrogen bond donor, radical stabiliser
- Gly735 (Gly734 in PDB 2pfl chain A, CATH 3.20.70.20), main: hydrogen bond acceptor, hydrogen bond donor, hydrogen radical acceptor, hydrogen radical donor

Mechanism proposal 1 (rating 3 of 3): The resting state of the enzyme involves the glycyl radical, as determined by spectroscopic studies. The backbone radical is kinetically stable, but extremely susceptible to reactions with molecular oxygen. This is thought to be involved in regulating the enzymes function within the anaerobic metabolism, and the regulation of the pathway more generally.
Step 1. The glycyl radical abstracts a hydrogen from Cys419, which in turn abstracts a hydrogen from Cys418.
Step 2. Cys418 initiates a homolytic attack on the carbonyl carbon of the pyruvate substrate in an addition reaction.
Step 3. The newly formed radical collapses, eliminating a carbon dioxyl radical.
Step 4. The carbon dioxyl radical abstracts a hydrogen from Cys419 forming the formate product.
Step 5. Cys419 abstracts a hydrogen from CoA.
Step 6. CoA initiates a homolytic attack upon the carbonyl carbon of the acyl-Cys418 in a substitution reaction, eliminating Cys418, which abstracts a hydrogen from Cys419.
Step 7. Cys419 abstracts a hydrogen from Gly734, regenerating the glycyl radical ground state.
Chemical components: enzyme-substrate complex formation, intermediate terminated, radical propagation, overall product formed, bimolecular homolytic substitution, enzyme-substrate complex cleavage, unimolecular homolytic elimination, intermediate collapse, hydrogen transfer, overall reactant used, intermediate formation, native state of enzyme regenerated, bimolecular homolytic addition, hydrogen relay
References: (PMID:10648809); (PMID:10425676); doi:10.1021/ja9820947; (PMID:10504733); (PMID:15869314); doi:10.1021/jp0478054; doi:10.1021/jp0223096; doi:10.1021/bi002589k; (PMID:10574800)

The enzyme is formate C-acetyltransferase (EC 2.3.1.54), M-CSA entry 30. Reference protein: pflB (P09373) of Escherichia coli (strain K12).
Pyruvate formate-lyase catlayses the CoA-dependent, reversible cleavage of pyruvate into acetyal-CoA and formation. This enzyme is required for anaerobic glucose fermentation, utilised by various species of microorganism. The resting state of this enzyme has a glycyl radical, this radical is created by the action of a radical SAM superfamily activating protein (PFL-AE) and is quenched in an oxygenated atmosphere leading to enzyme inactivation.
